Organism: Rickettsia bellii (strain RML369-C)

Sub-pathway: phosphatidylglycerol from CDP-diacylglycerol
Step 1 of 2: CDP-diacylglycerol--glycerol-3-phosphate 3-phosphatidyltransferase, gene pgsA (RBE_0010), UniProt Q1RKM3, EC 2.7.8.5
  a CDP-1,2-diacyl-sn-glycerol + sn-glycerol 3-phosphate = a 1,2-diacyl-sn-glycero-3-phospho-(1'-sn-glycero-3'-phosphate) + CMP + H(+) [RHEA:12593]
  Location: Cell membrane; Multi-pass membrane protein

Pathway: phosphatidylglycerol biosynthesis (phospholipid metabolism) in Rickettsia bellii (strain RML369-C).
